Pathway figure: Bile acid synthesis pathways
Paper: New hope in treating progressive familial intrahepatic cholestasis in children. Lama Ebrahim Mkarem, et al. World J Hepatol. 2025 Jul 27;17(7). PMC12308569, F1
Automatic matches of the figure's words to Homo sapiens gene names (unchecked): CYP7A1, CYP27A1, CYP8B1, CYP7B1, BAAT

Caption: Bile acid synthesis pathways. CYP7A1: Cytochrome P450 Family 7 Subfamily A Member 1 (Cholesterol 7α-hydroxylase; rate-limiting enzyme in the classic bile acid synthesis pathway); CYP8B1: Cytochrome P450 Family 8 Subfamily B Member 1 (Also called sterol 12α-hydroxylase; determines the ratio of cholic acid to chenodeoxycholic acid); CYP27A1: Cytochrome P450 Family 27 Subfamily A Member 1 (Sterol 27-hydroxylase; important for the alternative bile acid synthesis pathway); CYP7B1: Cytochrome P450 Family 7 Subfamily B Member 1 (Oxysterol 7α-hydroxylase; involved in the alternative pathway of bile acid synthesis); BACS: Bile Acid-Coenzyme A Synthase (Enzyme involved in bile acid conjugation); BAAT: Bile Acid-CoA: Amino Acid N-Acyltransferase (Conjugates bile acids with glycine or taurine); CA: Cholic Acid (Primary bile acid synthesized via the classic pathway); CDCA: Chenodeoxycholic Acid (Primary bile acid synthesized mainly via the alternative pathway)
